Brassicasterol (cpd05718) in ModelSEED biochemistry

formula C28H46O, charge 0, mass 398.0; SMILES CC(C)[C@@H](C)/C=C/[C@@H](C)[C@H]1CC[C@H]2[C@@H]3CC=C4C[C@@H](O)CC[C@]4(C)[C@H]3CC[C@]12C; InChIKey OILXMJHPFNGGTO-ZAUYPBDWSA-N

Synonyms: (22E)-ergosta-5,22-dien-3beta-ol; (22E,24R)-24-methylcholesta-5,22-dien-3beta-ol; (3beta,22E)-ergosta-5,22-dien-3-ol; 24(R)-methylcholesta-5,22E-dien-3beta-ol; 24-methyl cholest-5,22-dien-3beta-ol; brassicasterin; ergosta-5,22(E)-dien-3beta-ol; ergosta-5,22E-dien-3beta-ol

KEGG C08813; MetaCyc CPD-4161; ChEBI 3168

Formed in:
- NADPH + O2 + H+ + (24S)-methylcholest-5-en-3beta-ol => 2 H2O + NADP + Brassicasterol (rxn24845, EC 1.3.1.-)
- O2 + Reduced flavin + (24S)-methylcholest-5-en-3beta-ol <=> 2 H2O + H+ + Brassicasterol + Flavin (rxn42692, EC 1.14.19.41)
- O2 + Campesterol + Reduced flavin <=> 2 H2O + H+ + Brassicasterol + Flavin (rxn58706)
Consumed in:
- Brassicasterol + UDP-GLUCOSE <=> UDP + H+ + 3-O-beta-D-brassicasterol-glucoside (rxn22408, EC 2.4.1.173)
- NADPH + H+ + Brassicasterol => NADP + (24S)-methylcholest-5-en-3beta-ol (rxn30959)
- UDP-glucose + Brassicasterol <=> UDP + H+ + 3-O-beta-D-brassicasterol-glucoside (rxn37105, EC 2.4.1.173)